Reaction: (17Z)-protosta-17(20),24-dien-3beta-ol (MNXM1371826) = (S)-2,3-epoxysqualene (MNXM727928)
Mass and charge balanced.
Compounds:
- (17Z)-protosta-17(20),24-dien-3beta-ol (MNXM1371826; metacycM:CPD-13283), C30H50O, charge 0, SMILES CC(C)=CCC/C(C)=C1\CC[C@@]2(C)C1CC[C@H]1[C@@]3(C)CC[C@H](O)C(C)(C)[C@@H]3CC[C@@]12C
- (S)-2,3-epoxysqualene (MNXM727928; chebi:15441), C30H50O, charge 0, SMILES CC(C)=CCC/C(C)=C/CC/C(C)=C/CC/C=C(\C)CC/C=C(\C)CC[C@@H]1OC1(C)C

The same reaction in each source database:
- MetaCyc: (3S)-2,3-epoxy-2,3-dihydrosqualene => (17Z)-protosta-17(20),24-dien-3beta-ol
- ModelSEED: Squalene 2,3-oxide = (17Z)-Protosta-17(20),24-dien-3beta-ol

Names: (S)-2,3-epoxysqualene mutase [cyclizing, (17Z)-protosta-17(20),24-dien-3beta-ol-forming]; (3S)-2,3-epoxy-2,3-dihydrosqualene mutase [cyclizing, (17Z)-protosta-17(20),24-dien-3beta-ol-forming]; PdsA; R09689; protostadienol synthase
EC numbers: 5.4.99.32 (protostadienol synthase)
Source identifiers: MetaCyc RXN-12329, ModelSEED rxn16535
MetaNetX MNXR198042
